Organism: Xenopus tropicalis
EC: 1.4.1.21

## Function
Specifically catalyzes the NAD or NADP-dependent dehydrogenation of L-aspartate to iminoaspartate.

## Reactions catalysed
L-Aspartic acid + NADP => Iminoaspartic acid + NADPH + Hydrogen Ion

Enzyme or complex: Aspartate dehydrogenase (Putative L-aspartate dehydrogenase, aspdh, UniProt Q5FW48)